1,4-dihydroxy-2-naphthoate biosynthesis in Rubrobacter xylanophilus (strain DSM 9941 / JCM 11954 / NBRC 16129 / PRD-1)

Class: Quinol/quinone metabolism

Sub-pathway: 1,4-dihydroxy-2-naphthoate from chorismate
Step 2 of 7: 2-succinyl-5-enolpyruvyl-6-hydroxy-3-cyclohexene-1-carboxylate synthase, gene menD (Rxyl_2896), UniProt Q1AS21, EC 2.2.1.9
  isochorismate + 2-oxoglutarate + H(+) = 5-enolpyruvoyl-6-hydroxy-2-succinyl-cyclohex-3-ene-1-carboxylate + CO2 [RHEA:25593]
  Cofactors: Mg(2+), Mn(2+), thiamine diphosphate
  Evidence for the pathway: by sequence model
